# Flutamide (JP18/USP/INN)
KEGG drug D00586
Also called: Eulexin (TN)

[Properties]
* Formula: C11H11F3N2O3
* Exact mass: 276.0722
* Mol weight: 276.21

[Efficacy]
* Antineoplastic, Androgen receptor antagonist

[Diseases]
* Prostate Carcinoma

[Targets]
* NR3C4 (AR)

[Pathways of the targets]
* Pathways in cancer (hsa05200)
* Prostate cancer (hsa05215)

[Networks]
* Prostate cancer (nt06272)

[Class]
* Antineoplastic
* DG01591  Androgen receptor antagonist
* DG01624  Flutamide-type antiandrogen

[Classification]
* Anatomical Therapeutic Chemical (ATC) classification > L ANTINEOPLASTIC AND IMMUNOMODULATING AGENTS > L02 ENDOCRINE THERAPY > L02B HORMONE ANTAGONISTS AND RELATED AGENTS > L02BB Anti-androgens > L02BB01 Flutamide
* USP drug classification > Antineoplastics > Antiandrogens > Flutamide
* Therapeutic category of drugs in Japan > 4  Agents affecting cellular function > 42  Antineoplastics > 429  Miscellaneous > 4291  Other Antitumors
* Drug groups > Antineoplastic > DG01591  Androgen receptor antagonist > DG01624  Flutamide-type antiandrogen
* Drug classes > Antineoplastic > DG01591  Androgen receptor antagonist
* Target-based classification of drugs > Nuclear receptors > Estrogen like receptors > 3-Ketosteroid receptor > NR3C4 (AR)
* Drugs listed in the Japanese Pharmacopoeia > Chemicals

[Comment]
* Same as: C07653
* Therapeutic category: 4291
* ATC code: L02BB01
* Product: D00586<JP/US>

[Cross-references]
* CAS: 13311-84-7
* PubChem: 7847652
* ChEBI: 5132
* LigandBox: D00586
* NIKKAJI: J8.099C
